# Calsyntenin-3 (gene CLSTN3, UniProt Q9BQT9, HMDBP07636, locus 12p13.31); also called Alc-beta, Alcadein-beta

Organism: Homo sapiens
Location: Cell membrane; Golgi apparatus membrane; Endoplasmic reticulum membrane; Single-pass type I membrane protein (Potential)
General function: Involved in calcium ion binding
Specific function: May modulate calcium-mediated postsynaptic signals. Complex formation with APBA2 and APP, stabilizes APP metabolism and enhances APBA2-mediated suppression of beta-APP40 secretion, due to the retardation of intracellular APP maturation
Domains: Cadherin (PF00028)

## Associated metabolites
Calcium

## Gene Ontology
Component: cell part; membrane
Function: cation binding; metal ion binding; binding; ion binding; calcium ion binding
Process: homophilic cell adhesion; cell-cell adhesion; cell adhesion; cellular process

## References
PMID 15489334, PMID 16959974, PMID 9872452, PMID 12972431, PMID 12498782